Pathway figure: (m)TOR pathways and downstream factors and processes in fly and mammals
Paper: The TOR Pathway at the Neuromuscular Junction: More Than a Metabolic Player?. Perrine Castets, et al. Front Mol Neurosci. 2020;13:162. PMC7485269, F2
Automatic matches of the figure's words to Homo sapiens gene names (unchecked): PDK1, IRS1, PTEN, EIF4B, PDCD4, EIF4E, TBC1D7, TSC2, RHEB, ULK1, TFEB, ELF1, EIF1, ELF2, ELF5, EIF5, ELF3

Caption: Regulation of (m)TOR pathways and downstream factors and processes in fly and mammals. (A) Up-stream mechanisms regulating the (m)TOR-associated complex (m)TORC1 and (m)TORC2. Extracellular stimuli, nutrients and energy contribute to the regulation of mTORC1, at the lysosome. Growth factors, such as insulin, activate PKB/Akt, via the recruitment of IRS1 and PI3K and the formation of PIP3 (PhosphatidylInositide-3,4,5-triPhosphate). Active PKB/Akt destabilizes the complex formed by TSC1, TSC2 and TBC1D7, which releases Rheb and in turn activates (m)TORC1. Similarly, ERKs (Extracellular signal-Regulated Kinases) and p90S6K (p90 ribosomal S6Kinase, also known as MAPK-activated protein kinase-1) phosphorylate TSC2 and activate (m)TORC1, in response to growth factors (; ). Amino acids activate the vacuolar proton pomp v-ATPase, which acidifies lysosome and promotes GTP or GDP loading on Rag proteins. Interaction of Raptor with GTP-bound RagA/B and GDP-bound RagC/D leads to the activation of (m)TORC1 after its recruitment at the lysosomal membrane (; ; ; ). AMPK (AMP-activated Kinase) inhibits (m)TORC1 by phosphorylating Raptor () and TSC2 (), in response to a lowering of cellular energy (i.e. AMP/ATP levels). PI3K, PKB/Akt and TSC1/TSC2 complex activate mTORC2. (B–D) Downstream effectors of (m)TORC1 and (m)TORC2, with special focus on translation initiation (C) and autophagy (D), both mainly controlled by (m)TORC1. Note that mTORC1 indirectly inhibits PKB/Akt and mTORC2, via p70S6K and the degradation of IRS1. In contrast, mTORC2 promotes mTORC1, by activating PKB/Akt. Red lines indicate inhibition; Green arrows represent activation. TFEB, Transcription factor EB; SREBP, Sterol regulatory element-binding proteins; PGC1α, Peroxisome proliferator-activated receptor gamma coactivator 1-alpha. The other abbreviations are included in the text.
